MNXR154901: BIOMASS iYS wild type

Reaction: 1gCELLWALL2 [side 1] + 1gDNA2 [side 1] + 1gLIPIDS2 [side 1] + 1gMeasuredSolutes2 [side 1] + 1gOtherSolutes2 [side 1] + 1gPROTEIN2 [side 1] + 1gRNA2 [side 1] = BIOMASS [side 2] + 1gCELLWALL2 [side 2] + 1gDNA2 [side 2] + 1gLIPIDS2 [side 2] + 1gMeasuredSolutes2 [side 2] + 1gOtherSolutes2 [side 2] + 1gPROTEIN2 [side 2] + 1gRNA2 [side 2]
Mass and charge balanced. Transport between compartments.
Compounds:
- 1gCELLWALL2 (MNXM1091662; biggM:1gCELLWALL2)
- 1gDNA2 (MNXM1091664; biggM:1gDNA2)
- 1gLIPIDS2 (MNXM1091666; biggM:1gLIPIDS2)
- 1gMeasuredSolutes2 (MNXM1091669; biggM:1gMeasuredSolutes2)
- 1gOtherSolutes2 (MNXM1091670; biggM:1gOtherSolutes2)
- 1gPROTEIN2 (MNXM1091673; biggM:1gPROTEIN2)
- 1gRNA2 (MNXM1091675; biggM:1gRNA2)
- BIOMASS (BIOMASS; mnx:BIOMASS)

The same reaction in each source database:
- BiGG BIOMASS_iYS_wild_type (BIOMASS iYS wild type): 1gCELLWALL2 [model boundary] + 1gDNA2 [model boundary] + 1gLIPIDS2 [model boundary] + 1gMeasuredSolutes2 [model boundary] + 1gOtherSolutes2 [model boundary] + 1gPROTEIN2 [model boundary] + 1gRNA2 [model boundary] = BIOMASS [cytosol] + 1gCELLWALL2 [cytosol] + 1gDNA2 [cytosol] + 1gLIPIDS2 [cytosol] + 1gMeasuredSolutes2 [cytosol] + 1gOtherSolutes2 [cytosol] + 1gPROTEIN2 [cytosol] + 1gRNA2 [cytosol]
